Bcl9: innate immunity interactions
Curated in InnateDB. Organism: Mus musculus.

Bcl9 physically associates with Il9 promoter (physical association; Il9 DNA). chromatin immunoprecipitation array, T-helper 9 cell, spleen, PMID 24550509